Organism: Homo sapiens
Source: DisGeNet, disease

Members (15):
ABCB7, ARCN1, ATP7A, CACNA1A, CACNA2D2, CACNB4, CP, EGR3, GABRA1, GABRA4, HCN1, NPC1, SCN8A, SLC2A1, UROC1

Category: Ataxia, Motor